LPS lipid A biosynthesis in Thermotoga petrophila (strain ATCC BAA-488 / DSM 13995 / JCM 10881 / RKU-1)

Class: Bacterial outer membrane biogenesis

Member: Bifunctional protein GlmU, gene glmU (Tpet_1162), UniProt A5ILV3, EC 2.7.7.23, 2.3.1.157
  alpha-D-glucosamine 1-phosphate + acetyl-CoA = N-acetyl-alpha-D-glucosamine 1-phosphate + CoA + H(+) [RHEA:13725]
  N-acetyl-alpha-D-glucosamine 1-phosphate + UTP + H(+) = UDP-N-acetyl-alpha-D-glucosamine + diphosphate [RHEA:13509]
  Cofactors: Mg(2+)
  Location: Cytoplasm
  Function: Catalyzes the last two sequential reactions in the de novo biosynthetic pathway for UDP-N-acetylglucosamine (UDP-GlcNAc). The C-terminal domain catalyzes the transfer of acetyl group from acetyl coenzyme A to glucosamine-1-phosphate (GlcN-1-P) to produce N-acetylglucosamine-1-phosphate (GlcNAc-1-P), which is converted into UDP-GlcNAc by the transfer of uridine 5-monophosphate (from uridine 5-triphosphate), a reaction catalyzed by the N-terminal domain.
  Evidence for the pathway: by sequence model
